DERA (Homo sapiens): relations recorded in PathBank
Pathway Commons derived these pairs by rule from the database's reactions. Any PMIDs belong to those reactions, and may not test the pair.

DERA catalyses a step that follows the step catalysed by ACSS2; GAPDH; TPI1.
DERA catalyses a step that precedes the step catalysed by GAPDH [PMID 183598, 2793178, 3170585, 7144574, 10714828, 18910716 and 2 more]; TPI1 [PMID 999838, 6434534, 8571957, 16511037, 25229427].